MNXR135447: alpha-N-acetylgalactosaminidase

Reaction: N-acetyl-alpha-D-galactosamine (MNXM1105934) = H2O (WATER)
Not balanced or not checked.
Compounds:
- N-acetyl-alpha-D-galactosamine (MNXM1105934; chebi:40356), C8H15NO6, charge 0, SMILES CC(=O)N[C@@H]1[C@@H](O)[C@@H](O)[C@@H](CO)O[C@@H]1O
- H2O (WATER; mnx:WATER), H2O, charge 0, SMILES [H]O[H]
EC numbers: 3.2.1.49 (alpha-N-acetylgalactosaminidase); 3.2.1.52 (beta-N-acetylhexosaminidase)

The same reaction in each source database:
- ModelSEED rxn07001: H2O = N-Acetyl-D-chondrosamine
